Automatic matches of the figure's words to Homo sapiens gene names (unchecked): MYC, APC, SAT1, MT-CO2, MT-CO1

Caption: (panel A) ODC expression is regulated by a number of signaling pathways. The APC tumor suppressor gene influences the expression of the MYC oncogene and the MYC antagonist MAD1(). These E-box transcription factors, in turn, bind to consensus elements, including two E-boxes flanking a SNP which has functional consequences for transcription factor binding, to regulate ODC transcription (). ODC expression is also regulated by the K-RAS oncogene (). ODC converts ornithine to the diamine putrescine. This diamine is the precursor for the longer chain amines spermidine and spermine. Genetic and pharmacological evidence shows that this pathway is essential for normal growth, development, tissue repair and neoplasia (). (panel B) The relationship between polyamine metabolism and inflammatory pathways in the colonic mucosa are depicted in this panel. Abbreviations include: ROS (reactive oxygen species), NO (nitric oxide), Arg (arginine), Orn (ornithine), Put (putrescine), COX (cyclooygenease), NOS (nitric oxide synthase), ODC (ornithine decarboxylase), SAT1 (spermidine/spermine N1-acetyltransferase). Diamines, including putrescine, monoacetylspermidine and diacetylspermidine are exported by a common transporter (), which was recently identified by us to including the solute carrier protein SLC3A2 (). SLC3A2 partners with members of the Y+LAT family to form an arginine transporter. The roles of luminal factors, including polyamines and secondary bile acids, and stromal factors, such as prostaglandins, are shown. DFMO and sulindac lower polyamine contents in colonic epithelial cells by suppressing polyamine synthesis and activating polyamine catabolism and export. Sulindac also inhibits mucosal cyclooxygenases, which are predominately expressed in the colonic stroma prior to the formation of epithelial neoplasia.
Paper: Combination chemoprevention for colon cancer targeting polyamine synthesis and inflammation. Eugene W. Gerner, et al. Clin Cancer Res. ;15(3):758-761. PMC2666541, F1
Pathway figure: (panel A) ODC expression is regulated by a number of signaling pathways
